Pathway: glycerol degradation via glycerol kinase pathway
Organism: Glaesserella parasuis serovar 5 (strain SH0165) (Haemophilus parasuis)

Class: Polyol metabolism

Sub-pathway: glycerone phosphate from sn-glycerol 3-phosphate (anaerobic route)
Step 1 of 1: Anaerobic glycerol-3-phosphate dehydrogenase subunit B, gene glpB (HAPS_1315), UniProt B8F6F3, EC 1.1.5.3
  a quinone + sn-glycerol 3-phosphate = dihydroxyacetone phosphate + a quinol [RHEA:18977]
  Cofactors: FMN
  Function: Conversion of glycerol 3-phosphate to dihydroxyacetone. Uses fumarate or nitrate as electron acceptor.
  Evidence for the pathway: by sequence model
